STK40: innate immunity interactions
Curated in InnateDB. Organism: Homo sapiens.

APP physically associates with STK40 (physical association). protein array, PMID 21832049